BioModels BIOMD0000000377: Bertram2000_PancreaticBetaCells_Oscillations

Organism: Homo sapiens
Publication: PMID 11106596
Annotated as: GO:0061469, GO:0044342, GO:0003323

This a model from the article:
The phantom burster model for pancreatic beta-cells.
Bertram R, Previte J, Sherman A, Kinard TA, Satin LS. Biophys J2000 Dec;79(6):2880-92 11106596,
Abstract:
Pancreatic beta-cells exhibit bursting oscillations with a wide range of periods. Whereas periods in isolated cells are generally either a few seconds or a few minutes, in intact islets of Langerhans they are intermediate (10-60 s). We develop a mathematical model for beta-cell electrical activity capable of generating this wide range of bursting oscillations. Unlike previous models, bursting is driven by the interaction of two slow processes, one with a relatively small time constant (1-5 s) and the other with a much larger time constant (1-2 min). Bursting on the intermediate time scale is generated without need for a slow process having an intermediate time constant, hence phantom bursting. The model suggests that isolated cells exhibiting a fast pattern may nonetheless possess slower processes that can be brought out by injecting suitable exogenous currents. Guided by this, we devise an experimental protocol using the dynamic clamp technique that reliably elicits islet-like, medium period oscillations from isolated cells. Finally, we show that strong electrical coupling between a fast burster and a slow burster can produce synchronized medium bursting, suggesting that islets may be composed of cells that are intrinsically either fast or slow, with few or none that are intrinsically medium.
This model was taken from the CellML repository and automatically converted to SBML.
The original model was:
Bertram R, Previte J, Sherman A, Kinard TA, Satin LS. (2000) - version02

Compartments: Compartment (size 1)

Species
- V: initial -43
- n: initial 0.03; GO:0005251
- s1: initial 0.1
- s2: initial 0.434

Rules and equations
- s1inf = 1 / (1 + exp((Vs1 - V) / ss1))
- minf = 1 / (1 + exp((Vm - V) / sm))
- ICa = gCa * minf * (V - VCa)
- IK = gK * n * (V - VK)
- taun = tnbar / (1 + exp((V - Vn) / sn))
- ninf = 1 / (1 + exp((Vn - V) / sn))
- Is1 = gs1 * s1 * (V - VK)
- s2inf = 1 / (1 + exp((Vs2 - V) / ss2))
- Is2 = gs2 * s2 * (V - VK)
- Il = gl * (V - Vl)
- parameter_1 = Is1 + Is2
- d(V)/dt = (-(ICa + IK + Il + Is1 + Is2)) / Cm
- d(n)/dt = (ninf - n) / taun
- d(s1)/dt = (s1inf - s1) / taus1
- d(s2)/dt = (s2inf - s2) / taus2

Parameters
Cm = 4524; Vm = -22; VCa = 100; gCa = 280; sm = 7.5; VK = -80; gK = 1300; lambda = 1.1; tnbar = 8.3; Vn = -9; sn = 10; gs1 = 20
Vs1 = -40; ss1 = 0.5; taus1 = 1000; Vs2 = -42; ss2 = 0.4; gs2 = 32; taus2 = 120000; gl = 25; Vl = -40